mitogen-activated protein kinase 13
Class: enzyme
Family: p38 subfamily
Genes: human MAPK13; mouse Mapk13; rat Mapk13

Ligands:
MAPK13-IN-1 (inhibitor, inhibition; pIC50 7.1; human)
MAPK13-IN-1 (inhibitor, inhibition; pIC50 6.2; human; PMID 23187130)
PF-03715455 (inhibitor, inhibition; pIC50 7.6; human; PMID 21888439)
compound 4e [PMID: 35546685] (inhibitor, inhibition; pIC50 5.4; human; PMID 35546685)
doramapimod (inhibitor, inhibition; pIC50 6.5; human; PMID 22014550)